L-tryptophan biosynthesis in Rhodopirellula baltica (strain DSM 10527 / NCIMB 13988 / SH1)

Class: Amino-acid biosynthesis

Sub-pathway: L-tryptophan from chorismate
Step 2 of 5: Anthranilate phosphoribosyltransferase, gene trpD (RB410), UniProt Q7UYS5, EC 2.4.2.18
  N-(5-phospho-beta-D-ribosyl)anthranilate + diphosphate = 5-phospho-alpha-D-ribose 1-diphosphate + anthranilate [RHEA:11768]
  Cofactors: Mg(2+)
  Evidence for the pathway: by sequence model
Step 4 of 5: Indole-3-glycerol phosphate synthase, gene trpC (RB10114), UniProt Q7UKJ7, EC 4.1.1.48
  1-(2-carboxyphenylamino)-1-deoxy-D-ribulose 5-phosphate + H(+) = (1S,2R)-1-C-(indol-3-yl)glycerol 3-phosphate + CO2 + H2O [RHEA:23476]
  Evidence for the pathway: by sequence model
Step 5 of 5: Tryptophan synthase alpha chain, gene trpA (RB5560), UniProt Q7URN0, EC 4.2.1.20
  (1S,2R)-1-C-(indol-3-yl)glycerol 3-phosphate + L-serine = D-glyceraldehyde 3-phosphate + L-tryptophan + H2O [RHEA:10532]
  Function: The alpha subunit is responsible for the aldol cleavage of indoleglycerol phosphate to indole and glyceraldehyde 3-phosphate.
  Evidence for the pathway: by sequence model
Step 5 of 5: Tryptophan synthase beta chain, gene trpB (RB10650), UniProt Q7UKG9, EC 4.2.1.20
  (1S,2R)-1-C-(indol-3-yl)glycerol 3-phosphate + L-serine = D-glyceraldehyde 3-phosphate + L-tryptophan + H2O [RHEA:10532]
  Cofactors: pyridoxal 5'-phosphate
  Evidence for the pathway: by sequence model
